Drug: Foretinib (USAN/INN)
KEGG drug D09618

Properties
  Formula: C34H34F2N4O6
  Exact mass: 632.2446
  Mol weight: 632.65

Efficacy
  Antineoplastic, Angiogenesis inhibitor, Receptor tyrosine kinase inhibitor

Targets
  VEGFR2 (KDR)
  MET

Pathways of the targets
  VEGF signaling pathway (hsa04370)
  Focal adhesion (hsa04510)

Interactions
  DDI search

Class
  Antineoplastic
  DG01918  Tyrosine kinase inhibitor
  DG01917  Receptor tyrosine kinase inhibitor

Classification
  Drug groups > Antineoplastic > DG01918  Tyrosine kinase inhibitor > DG01917  Receptor tyrosine kinase inhibitor
  Target-based classification of drugs > Protein kinases > Receptor tyrosine kinases (RTK) > VEGFR family > VEGFR2 (KDR)
  Target-based classification of drugs > Protein kinases > Receptor tyrosine kinases (RTK) > MET family > MET

Cross-references
  CAS: 849217-64-7
  PubChem: 124490358
  LigandBox: D09618
